MNXR102494: Phosphoenolpyruvate exchange

Reaction: phosphoenolpyruvate (MNXM73) [side 1] = phosphoenolpyruvate (MNXM73) [side 2]
Mass and charge balanced. Transport between compartments.
Compounds:
- phosphoenolpyruvate (MNXM73; chebi:58702), C3H2O6P, charge -3, SMILES C=C(OP(=O)([O-])[O-])C(=O)[O-]

The same reaction in each source database:
- BiGG EX_pep_e (Phosphoenolpyruvate exchange): Phosphoenolpyruvate [model boundary] = Phosphoenolpyruvate [extracellular]
- BiGG PEPt (Cytoplasm2glycosome,pep): Phosphoenolpyruvate [peroxisome] = Phosphoenolpyruvate [cytosol]
- BiGG PEPtex (Phosphoenolpyruvate transport via diffusion extracellular to periplasm): Phosphoenolpyruvate [periplasm] = Phosphoenolpyruvate [extracellular]
- MetaCyc TRANS-RXN-400: phosphoenolpyruvate [inside] => phosphoenolpyruvate [outside]
- ModelSEED rxn27360 (transport of PEP; TRANS-RXN-210.cd; Transport of phopshoenolpyruvate): Phosphoenolpyruvate [inside] = Phosphoenolpyruvate [outside]
- ModelSEED rxn33179 (TR_met1044_c_r; Transport of phopshoenolpyruvate; transport of PEP): Phosphoenolpyruvate [inside] = Phosphoenolpyruvate [outside]
- ModelSEED rxn33183 (TR_met1044_c_v; Transport of phopshoenolpyruvate; transport of PEP): Phosphoenolpyruvate [inside] = Phosphoenolpyruvate [outside]
